EC 6.3.2.60: glutamate--[amino group carrier protein] ligase

Reaction catalysed:
- [amino-group carrier protein]-C-terminal-L-glutamate + L-glutamate + ATP = [amino-group carrier protein]-C-terminal-gamma-(L-glutamyl)-L-glutamate + ADP + phosphate + H(+)
Comments:
- The enzyme, originally characterized from the archaeon Sulfolobus acidocaldarius, is involved in L-arginine biosynthesis.
- The enzyme from the archaeon Thermococcus kodakarensis is bifunctional and also catalyzes the activity of EC 6.3.2.43.
Class: Ligases (EC 6.-.-.-) > Forming carbon-nitrogen bonds (EC 6.3.-.-) > Acid--amino-acid ligases (peptide synthases) (EC 6.3.2.-)
Rhea reactions: [amino-group carrier protein]-C-terminal-L-glutamate + L-glutamate + ATP = [amino-group carrier protein]-C-terminal-gamma-(L-glutamyl)-L-glutamate + ADP + phosphate + H(+) (RHEA:52624)
